MNXR118976: aklaviketone reductase

Reaction: maggiemycin + H(+) + NADPH = NADP(+) + epsilon-rhodomycinone
Mass and charge balanced.
Compounds:
- maggiemycin (MNXM149104; metacycM:CPD-15780), C22H18O9, charge 0, SMILES CC[C@@]1(O)CC(=O)C2=C(C(O)=C3C(=O)C4=C(C(=O)C3=C2O)C(O)=CC=C4)C1C(=O)OC
- H(+) (MNXM1; mnx:PROTON), H, charge 1, SMILES [H+]
- NADPH (MNXM738702; chebi:57783), C21H26N7O17P3, charge -4, SMILES NC(=O)C1=CN([C@@H]2O[C@H](COP(=O)([O-])OP(=O)([O-])OC[C@H]3O[C@@H](N4C=NC5=C4N=CN=C5N)[C@H](OP(=O)([O-])[O-])[C@@H]3O)[C@@H](O)[C@H]2O)C=CC1
- NADP(+) (MNXM5; chebi:58349), C21H25N7O17P3, charge -3, SMILES NC(=O)C1=CC=C[N+]([C@@H]2O[C@H](COP(=O)([O-])OP(=O)([O-])OC[C@H]3O[C@@H](N4C=NC5=C4N=CN=C5N)[C@H](OP(=O)([O-])[O-])[C@@H]3O)[C@@H](O)[C@H]2O)=C1
- epsilon-rhodomycinone (MNXM6478; chebi:75291), C22H20O9, charge 0, SMILES CC[C@@]1(O)C[C@H](O)C2=C(C(O)=C3C(=O)C4=C(C(=O)C3=C2O)C(O)=CC=C4)[C@H]1C(=O)OC
EC numbers: 1.1.1.362 (aklaviketone reductase)

The same reaction in each source database:
- MetaCyc RXN-14859: epsilon-rhodomycinone + NADP+ = maggiemycin + NADPH + H+
- ModelSEED rxn43939: NADP + epsilon-Rhodomycinone = NADPH + H+ + maggiemycin
